# Prostaglandin-H2 D-isomerase (PTGDS, UniProt P41222)

Organism: Homo sapiens
EC: 5.3.99.2

## Function
Catalyzes the conversion of PGH2 to PGD2, a prostaglandin involved in smooth muscle contraction/relaxation and a potent inhibitor of platelet aggregation. Involved in a variety of CNS functions, such as sedation, NREM sleep and PGE2-induced allodynia, and may have an anti-apoptotic role in oligodendrocytes. Binds small non-substrate lipophilic molecules, including biliverdin, bilirubin, retinal, retinoic acid and thyroid hormone, and may act as a scavenger for harmful hydrophopic molecules and as a secretory retinoid and thyroid hormone transporter. Possibly involved in development and maintenance of the blood-brain, blood-retina, blood-aqueous humor and blood-testis barrier. It is likely to play important roles in both maturation and maintenance of the central nervous system and male reproductive system.

## Reactions catalysed
Prostaglandin H2 => Prostaglandin D2